Kinetic measurements of one enzymatic reaction
Homo sapiens: Serine endopeptidases (EC 3.4.21), KLK6 (Q92876). Source: Substrate specificity of human kallikrein 6: salt and glycosaminoglycan activation effects (PMID 16321973).
  - forward direction; recombinant; pH 7.5, 37 °C; Km(2-Aminobenzoyl-KLRSAKQ-N-(2,4-dinitrophenyl)ethylenediamine) 6.9e-06 M, concentration(unknown compound) 7.5e-09 to 1.5e-08 M, kcat 15.5 s^-1, concentration(2-Aminobenzoyl-KLRSAKQ-N-(2,4-dinitrophenyl)ethylenediamine) 1e-07 to 1e-05 M, kcat/Km(2-Aminobenzoyl-KLRSAKQ-N-(2,4-dinitrophenyl)ethylenediamine) 2.246e+06 M^-1 s^-1
  - forward direction; recombinant; pH 9, 37 °C; concentration(2-Aminobenzoyl-KLRSAKQ-N-(2,4-dinitrophenyl)ethylenediamine) 1e-07 to 1e-05 M, concentration(unknown compound) 7.5e-09 to 1.5e-08 M, Km(2-Aminobenzoyl-KLRSAKQ-N-(2,4-dinitrophenyl)ethylenediamine) 1.19e-05 M, kcat/Km(2-Aminobenzoyl-KLRSAKQ-N-(2,4-dinitrophenyl)ethylenediamine) 1.85e+05 M^-1 s^-1, kcat 2.2 s^-1

Reaction: H2O + 2-Aminobenzoyl-KLRSAKQ-N-(2,4-dinitrophenyl)ethylenediamine <-> SAKQ-N-(2,4-dinitrophenyl)ethylenediamine + 2-Aminobenzoyl-KLR (SABIO-RK)